SBML model, repository ICB-DCM/solverstudy: panteleev3

Organism: Homo sapiens

Compartments: compartment (size 1)

Species
- TFPI: initial 2.4; UniProt P10646 TFPI
- VIIa_TF: initial 1; UniProt P13726 F3; UniProt P08709 F7
- VIIa_TF_X: initial 0; UniProt P00742 F10; UniProt P13726 F3; UniProt P08709 F7
- VIIa_TF_Xa: initial 0; UniProt P00742 F10; UniProt P13726 F3; UniProt P08709 F7
- X: initial 170; UniProt P00742 F10
- Xa: initial 0; UniProt P00742 F10
- Xa_TFPI: initial 0; UniProt P10646 TFPI; UniProt P00742 F10
- Xa_TFPI_VIIa_TF: initial 0; UniProt P13726 F3; UniProt P08709 F7; UniProt P10646 TFPI; UniProt P00742 F10

Reactions
1. reaction_1: VIIa_TF + X <=> VIIa_TF_X
   rate = compartment * (k1 * X * VIIa_TF - k2 * VIIa_TF_X)
   with k2 = 770, k1 = 5
2. reaction_2: VIIa_TF_X => VIIa_TF_Xa
   rate = compartment * k1 * VIIa_TF_X
   with k1 = 420
3. reaction_3: VIIa_TF_Xa <=> VIIa_TF + Xa
   rate = compartment * (k1 * VIIa_TF_Xa - k2 * Xa * VIIa_TF)
   with k2 = 5, k1 = 770
4. reaction_4: TFPI + Xa <=> Xa_TFPI
   rate = compartment * (k1 * Xa * TFPI - k2 * Xa_TFPI)
   with k2 = 0.02, k1 = 0.054
5. reaction_5: Xa_TFPI + VIIa_TF <=> Xa_TFPI_VIIa_TF
   rate = compartment * (k1 * VIIa_TF * Xa_TFPI - k2 * Xa_TFPI_VIIa_TF)
   with k2 = 0.066, k1 = 0.44